TBC1D25: pathway-derived functional interactions
Reactome functional interaction network. Organism: Homo sapiens.

- TBC1D25 acts on [activation] RAB33A.
- TBC1D25 is functionally linked, without direction, to [same complex, shared input] GABARAP, GABARAPL2, MAP1LC3B.